sigirr (ZFIN:ZDB-GENE-080303-3)
Organism: Danio rerio
Type: Gene Ontology causal activity model

Annotated activities:
- sigirr acts causally upstream of or within negative regulation of inflammatory response [PMID 27206770]
- sigirr has protein binding; input myd88 [PMID 27206770]
- sigirr has protein binding; input ticam1 [PMID 27206770]
Other statements:
- sigirr (located in cell surface) [PMID 27206770]